RHEA:74703: (3S)-3-[2-methyl-3-(3-methylbut-2-en-1-yl)oxiran-2-yl]-4-methylidenecyclohexan-1-one + reduced [NADPH--hemoprotein reductase] + O2 = 5-dehydro-6-demethoxyfumagillol + oxidized [NADPH--hemoprotein reductase] + H2O + H(+)

Left side:
- (3S)-3-[2-methyl-3-(3-methylbut-2-en-1-yl)oxiran-2-yl]-4-methylidenecyclohexan-1-one: CHEBI:193168; formula C15H22O2, charge 0; SMILES C=C1CCC(=O)C[C@@H]1C1(C)OC1CC=C(C)C
- reduced [NADPH--hemoprotein reductase]: GENERIC:11964; reactive part FMNH2 (CHEBI:57618)
- O2 [dioxygen]: CHEBI:15379; formula O2, charge 0; SMILES O=O
Right side:
- 5-dehydro-6-demethoxyfumagillol: CHEBI:193517; formula C15H22O3, charge 0; SMILES CC(C)=CC[C@H]1O[C@]1(C)[C@H]1CC(=O)CC[C@]12CO2
- oxidized [NADPH--hemoprotein reductase]: GENERIC:11965; reactive part FMN (CHEBI:58210)
- H2O [water]: CHEBI:15377; formula H2O, charge 0; SMILES O
- H(+) [hydron]: CHEBI:15378; formula H, charge 1; SMILES [H+]
Reaction SMILES (left to right): [H][C@]1(C2(C)OC2CC=C(C)C)CC(=O)CCC1=C.CC1=C(C)C=C2C(=C1)NC1=C(NC(=O)NC1=O)N2C[C@H](O)[C@H](O)[C@H](O)COP(=O)([O-])[O-].O=O>>[H][C@]1([C@@]2(C)O[C@]2([H])CC=C(C)C)CC(=O)CC[C@]12CO2.CC1=C(C)C=C2C(=C1)/N=C1/C(=O)[N-]C(=O)N=C1N2C[C@H](O)[C@H](O)[C@H](O)COP(=O)([O-])[O-].[H]O[H].[H+]
Status: approved, chemically balanced.
Cross-references: MetaCyc RXN-23552; KEGG R13120
Comment: RHEA:74703 part of RHEA:74591

Literature: PMID:24568283
